Cefaparole (USAN)
KEGG drug D03421

Properties
Formula: C19H19N5O5S3
Exact mass: 493.0548
Mol weight: 493.59

Efficacy
Antibacterial, Cell wall biosynthesis inhibitor

Targets
penicillin binding protein

Pathways of the targets
Peptidoglycan biosynthesis (ko00550)

Interactions
Drug interaction

Class
Antibacterial
DG01710  beta-Lactam antibiotic
DG01714  Cephalosporin skeleton group
DG01488  Cephem

Classification
Drug groups > Antibacterial > DG01710  beta-Lactam antibiotic > DG01714  Cephalosporin skeleton group > DG01488  Cephem
Antimicrobials > Antibacterials > Cell wall biosynthesis inhibitor, beta-lactam > Other cephalosporin

Comment
Cephalosporin antibiotic

Cross-references
CAS: 51627-20-4
PubChem: 17397561
LigandBox: D03421
NIKKAJI: J11.175I
